Pathway: peptidoglycan biosynthesis
Organism: Buchnera aphidicola subsp. Acyrthosiphon pisum (strain 5A)

Class: Cell wall biogenesis

Member: Phospho-N-acetylmuramoyl-pentapeptide-transferase, gene mraY (BUAP5A_215), UniProt B8D917, EC 2.7.8.13
  UDP-N-acetyl-alpha-D-muramoyl-L-alanyl-gamma-D-glutamyl-meso-2,6-diaminopimeloyl-D-alanyl-D-alanine + di-trans,octa-cis-undecaprenyl phosphate = di-trans,octa-cis-undecaprenyl diphospho-N-acetyl-alpha-D-muramoyl-L-alanyl-D-glutamyl-meso-2,6-diaminopimeloyl-D-alanyl-D-alanine + UMP [RHEA:28386]
  Cofactors: Mg(2+)
  Location: Cell inner membrane; Multi-pass membrane protein
  Function: Catalyzes the initial step of the lipid cycle reactions in the biosynthesis of the cell wall peptidoglycan: transfers peptidoglycan precursor phospho-MurNAc-pentapeptide from UDP-MurNAc-pentapeptide onto the lipid carrier undecaprenyl phosphate, yielding undecaprenyl-pyrophosphoryl-MurNAc-pentapeptide, known as lipid I.
  Evidence for the pathway: by sequence model
Member: UDP-N-acetylglucosamine 1-carboxyvinyltransferase, gene murA (BUAP5A_379), UniProt B8D9G9, EC 2.5.1.7
  phosphoenolpyruvate + UDP-N-acetyl-alpha-D-glucosamine = UDP-N-acetyl-3-O-(1-carboxyvinyl)-alpha-D-glucosamine + phosphate [RHEA:18681]
  Location: Cytoplasm
  Evidence for the pathway: by sequence model
Member: UDP-N-acetylmuramate--L-alanine ligase, gene murC (BUAP5A_211), UniProt B8D913, EC 6.3.2.8
  UDP-N-acetyl-alpha-D-muramate + L-alanine + ATP = UDP-N-acetyl-alpha-D-muramoyl-L-alanine + ADP + phosphate + H(+) [RHEA:23372]
  Location: Cytoplasm
  Evidence for the pathway: by sequence model
Member: UDP-N-acetylmuramoylalanine--D-glutamate ligase, gene murD (BUAP5A_214), UniProt B8D916, EC 6.3.2.9
  UDP-N-acetyl-alpha-D-muramoyl-L-alanine + D-glutamate + ATP = UDP-N-acetyl-alpha-D-muramoyl-L-alanyl-D-glutamate + ADP + phosphate + H(+) [RHEA:16429]
  Location: Cytoplasm
  Evidence for the pathway: by sequence model
Member: UDP-N-acetylglucosamine--N-acetylmuramyl-(pentapeptide) pyrophosphoryl-undecaprenol N-acetylglucosamine transferase, gene murG (BUAP5A_212), UniProt B8D914, EC 2.4.1.227
  di-trans,octa-cis-undecaprenyl diphospho-N-acetyl-alpha-D-muramoyl-L-alanyl-D-glutamyl-meso-2,6-diaminopimeloyl-D-alanyl-D-alanine + UDP-N-acetyl-alpha-D-glucosamine = di-trans,octa-cis-undecaprenyl diphospho-[N-acetyl-alpha-D-glucosaminyl-(1->4)]-N-acetyl-alpha-D-muramoyl-L-alanyl-D-glutamyl-meso-2,6-diaminopimeloyl-D-alanyl-D-alanine + UDP + H(+) [RHEA:31227]
  Location: Cell inner membrane; Peripheral membrane protein; Cytoplasmic side
  Function: Cell wall formation. Catalyzes the transfer of a GlcNAc subunit on undecaprenyl-pyrophosphoryl-MurNAc-pentapeptide (lipid intermediate I) to form undecaprenyl-pyrophosphoryl-MurNAc-(pentapeptide)GlcNAc (lipid intermediate II).
  Evidence for the pathway: by sequence model
Member: Glutamate racemase, gene murI (BUAP5A_547), UniProt B8D9X6, EC 5.1.1.3
  L-glutamate = D-glutamate [RHEA:12813]
  Evidence for the pathway: by sequence model
